Cell membrane
Organism: Homo sapiens
Source: TopDB, membrane

Members (1041):
- ABCA1, ABCA7, ABCA8, ABCB1, ABCB4, ABCB6, ABCC1, ABCC11, ABCC8, ABCG2, ABCG5, ABCG8, ACE, ACE2, ACKR3, ACP3, ACVR1B, ACVR2A, ACVR2B, ACVRL1, ADAM22, ADAM9, ADCY10, ADCY5, ADCYAP1R1, ADGRB2, ADGRB3, ADGRD1, ADGRE2, ADGRE5, ADGRF1, ADGRF5, ADGRG1, ADGRG3, ADGRG5, ADGRG6, ADGRL3, ADGRL4, ADIPOR1, ADIPOR2, ADORA1, ADORA2A, ADORA2B, ADORA3, ADRA1A, ADRA2A, ADRA2B, ADRA2C, ADRB1, ADRB2
- ADRB3, AGER, AGTR1, AGTR2, ALCAM, ALK, AMIGO2, ANO10, ANO6, ANO7, ANPEP, ANTXR1, ANTXR2, AOC3, APLNR, APLP1, APLP2, APP, AQP1, AQP4, AQP7, ASAH2, ASIC1, ASIC2, ATP11C, ATP1A3, ATP1A4, ATP1B1, ATP1B2, ATP2B1, ATP2B4, ATP8B1, ATRN, AVPR2, AXL, BACE1, BACE2, BDKRB1, BDKRB2, BEST1, BEST2, BMPR1A, BMPR1B, BMPR2, BOC, BRS3, BSG, BTC, BTLA, BTN3A1
- BTN3A2, BTN3A3, C11orf24, C3AR1, C5AR1, C8A, CA12, CA4, CACFD1, CACNA1A, CACNA1C, CACNA1G, CACNA1H, CACNA1S, CADM1, CADM3, CALCR, CALCRL, CALHM1, CALHM2, CALHM4, CALHM6, CASR, CCKAR, CCKBR, CCR1, CCR2, CCR3, CCR5, CCR6, CCR7, CCR8, CCR9, CD163, CD163L1, CD180, CD19, CD1A, CD1B, CD1C, CD1D, CD2, CD209, CD22, CD226, CD24, CD247, CD27, CD274, CD300A
- CD300LB, CD300LF, CD320, CD33, CD36, CD37, CD3D, CD3E, CD3G, CD40, CD40LG, CD44, CD48, CD5, CD53, CD55, CD58, CD59, CD6, CD63, CD68, CD70, CD74, CD79A, CD79B, CD81, CD82, CD84, CD86, CD8A, CD9, CD99L2, CDCP1, CDH2, CDH23, CDH3, CDH6, CDHR3, CDON, CEACAM1, CEACAM5, CEACAM6, CELSR1, CHL1, CHRM1, CHRM2, CHRM3, CHRM4, CHRM5, CHRNA2
- CHRNA3, CHRNA4, CHRNB2, CHRNB3, CHRNB4, CLCA2, CLCA4, CLCN1, CLCN2, CLDN9, CLEC12A, CLEC2A, CLEC2D, CLEC4A, CLEC4C, CLEC4D, CLEC4E, CLEC4M, CLEC5A, CMKLR1, CMKLR2, CNGA1, CNGA3, CNGB1, CNGB3, CNNM2, CNNM3, CNNM4, CNR1, CNR2, CNTFR, CNTN1, CNTN3, COMT, CPD, CPM, CR2, CRHR1, CRHR2, CRLF2, CRTAM, CSF1, CSF1R, CSF2RA, CSF3R, CSPG4, CSPG5, CTLA4, CX3CR1, CXADR
- CXCR1, CXCR2, CXCR3, CXCR4, CYBA, CYBB, CYBRD1, CYSLTR1, CYSLTR2, DAG1, DCSTAMP, DDR1, DDR2, DLL4, DNER, DPP10, DPP4, DPP6, DRD1, DRD2, DRD3, DRD4, DRD5, DSC1, DSC2, DSCAML1, DSG1, DSG2, DSG3, DYSF, ECE1, EDA, EDNRA, EDNRB, EFNA1, EFNA5, EFNB1, EFNB2, EGFR, ELAPOR1, EMB, ENG, ENPEP, ENPP1, ENPP3, ENPP4, ENTPD2, ENTPD8, EPHA1, EPHA2
- EPHA3, EPHA4, EPHA5, EPHA7, EPHA8, EPHB1, EPHB2, EPHB3, EPHB4, EPOR, ERBB2, ERBB3, ERBB4, EREG, ERMAP, ESYT2, F2R, F2RL1, F2RL3, FAM171A1, FAS, FASLG, FAT1, FAT2, FCAR, FCER1A, FCER1G, FCER2, FCGR1A, FCGR2A, FCGR2B, FCGR2C, FCGR3A, FCGR3B, FCGRT, FFAR1, FFAR2, FFAR3, FFAR4, FGFR1, FGFR2, FGFR3, FGFR4, FLRT2, FLRT3, FLT1, FLT3LG, FLT4, FLVCR1, FLVCR2
- FNDC5, FOLH1, FOLR1, FOLR2, FPR1, FPR2, FRAS1, FREM2, FSHR, FXYD1, FXYD5, FXYD6, FZD1, FZD10, FZD2, FZD3, FZD4, FZD5, FZD7, GABBR1, GABBR2, GABRA4, GABRD, GABRP, GABRR1, GALR1, GALR2, GCGR, GFRA1, GFRA3, GFRAL, GGT1, GHR, GHRHR, GHSR, GIPR, GJA1, GJB1, GJC1, GJC3, GJD2, GJD4, GLP1R, GLP2R, GNRHR, GP6, GPBAR1, GPC1, GPC2, GPC3
- GPNMB, GPR101, GPR119, GPR12, GPR132, GPR139, GPR15, GPR156, GPR17, GPR174, GPR179, GPR183, GPR20, GPR21, GPR3, GPR35, GPR52, GPR55, GPR6, GPR61, GPR84, GPR88, GPRC5D, GPRC6A, GRIA1, GRIA2, GRIA3, GRID2, GRIK1, GRIK2, GRIK5, GRIN1, GRIN2B, GRIN2C, GRIN2D, GRIN3A, GRM1, GRM2, GRM3, GRM4, GRM5, GRM7, GRM8, GRPR, GSDMD, GUCY2C, GYPA, GYPB, GYPC, HAVCR1
- HBEGF, HCAR2, HCAR3, HCN1, HCN2, HCN3, HCN4, HCRTR1, HCRTR2, HEG1, HFE, HJV, HLA-A, HLA-B, HLA-C, HLA-DPA1, HLA-DPB1, HLA-DQA1, HLA-DQB1, HLA-DRA, HLA-DRB3, HLA-DRB4, HLA-DRB5, HLA-E, HLA-F, HLA-G, HLA-H, HPN, HRH1, HRH3, HRH4, HTR1A, HTR1B, HTR1D, HTR1E, HTR1F, HTR2A, HTR2B, HTR2C, HTR3A, HTR3B, HTR4, HTR5A, HTR6, HTR7, ICAM4, ICOS, ICOSLG, IFITM1, IFITM3
- IFNAR1, IFNAR2, IFNGR1, IFNGR2, IGDCC4, IGF1R, IGHA1, IGHA2, IGHD, IGHE, IGHG1, IGHG2, IGHG3, IGHG4, IGHM, IGSF8, IL10RA, IL17RA, IL17RB, IL17RC, IL18RAP, IL1R2, IL1RAP, IL1RAPL1, IL1RL1, IL22RA1, IL23R, IL2RB, IL2RG, IL4R, IL6R, IL6ST, IL7R, IL9R, ILDR1, INSR, ITGA3, ITGA5, ITGA6, ITGAL, ITGAM, ITGAV, ITGB1, ITGB2, ITGB3, ITGB4, ITGB5, ITGB6, ITGB7, ITGB8
- ITM2B, IYD, IZUMO1, JAG1, JAM2, JAM3, KCNB1, KCNC1, KCND2, KCND3, KCNE1, KCNE2, KCNE3, KCNH1, KCNH2, KCNJ1, KCNJ4, KCNK1, KCNK18, KCNK2, KCNK3, KCNK4, KCNK9, KCNMA1, KCNN4, KCNQ1, KCNQ2, KCNQ3, KCNQ5, KCNU1, KDR, KEL, KIR2DL1, KIR2DL2, KIR2DL3, KIR2DS2, KIR2DS4, KIR2DS5, KIR3DL1, KIR3DL2, KIRREL1, KISS1R, KIT, KITLG, KL, KLB, KLRC1, KLRC2, KLRD1, KLRF2
- KLRG1, KLRK1, KREMEN1, L1CAM, LAG3, LAIR1, LAMP1, LAMP2, LAT, LAT2, LDLR, LDLRAD3, LEPR, LGR4, LGR5, LHCGR, LIFR, LILRA2, LILRA5, LILRB1, LILRB2, LILRB4, LINGO1, LNPEP, LPAR4, LRBA, LRIG1, LRIG3, LRP1, LRP4, LRP6, LRP8, LRRC26, LRRC32, LRRC8A, LRRC8C, LRRC8D, LRRTM2, LSAMP, LTB4R, LTK, LY6G6F, LY9, LYPD3, LYVE1, MAG, MAGT1, MAL2, MARCO, MARVELD2
- MC1R, MC2R, MC3R, MC4R, MC5R, MCHR1, MCHR2, MCOLN2, MCOLN3, MEP1B, MERTK, MFSD2A, MICA, MICB, MLNR, MME, MMP14, MMP16, MPIG6B, MPL, MPZ, MR1, MRAP, MRAP2, MRGPRD, MRGPRX1, MRGPRX2, MRGPRX4, MS4A1, MTNR1A, MTNR1B, MUC1, MUC4, MXRA8, MYOF, NAALAD2, NALCN, NCAM1, NCAM2, NCEH1, NCR1, NCR3, NCR3LG1, NECTIN1, NECTIN2, NECTIN3, NECTIN4, NEGR1, NEO1, NEU1
- NFASC, NGFR, NINJ1, NLGN1, NLGN2, NLGN4X, NMBR, NMUR1, NMUR2, NOTCH1, NOTCH2, NOTCH3, NOTCH4, NPHS1, NPR3, NPTN, NPY1R, NPY2R, NPY4R2, NRCAM, NRG1, NRROS, NT5E, NTRK1, NTRK2, NTSR1, OLR1, OPN1MW2, OPRD1, OPRK1, OPRL1, OPRM1, OR51E2, OXTR, P2RX3, P2RX4, P2RX7, P2RY1, P2RY10, P2RY12, P2RY8, PACC1, PANX1, PANX2, PANX3, PARM1, PCDH1, PCDH10, PCDH11X, PCDH12
- PCDH15, PCDH17, PCDH18, PCDH19, PCDH8, PCDHA6, PCDHGB3, PDCD1, PDCD1LG2, PDE6C, PDGFRA, PDGFRB, PECAM1, PIGR, PIK3IP1, PILRA, PKD1, PLA2R1, PLAAT3, PLAUR, PLP1, PLXNA1, PLXNA2, PLXNA4, PLXNB1, PLXNB2, PLXND1, PRIMA1, PRLHR, PRND, PRNP, PRSS8, PTAFR, PTCH1, PTGDR2, PTGER2, PTGER3, PTGER4, PTGFR, PTGIR, PTH1R, PTH2R, PTPRA, PTPRC, PTPRE, PTPRJ, PTPRK, PTPRM, PTPRR, PTPRS
- PTPRZ1, PVR, QRFPR, RAET1G, RAET1L, RAMP3, RECK, RELL1, RET, RHCG, RNF144A, ROBO1, ROR2, RXFP1, RXFP2, RXFP4, S1PR1, S1PR2, S1PR3, S1PR4, S1PR5, SCARA5, SCARB1, SCN10A, SCN1A, SCN1B, SCN2A, SCN3A, SCN3B, SCN4A, SCN4B, SCN5A, SCN7A, SCN8A, SCN9A, SCTR, SDK2, SELE, SELL, SELP, SEMA4A, SEMA4D, SEMA6A, SEMA7A, SERINC3, SGCB, SGCE, SGMS2, SIT1, SLAMF1
- SLAMF6, SLC10A1, SLC11A2, SLC12A3, SLC12A4, SLC12A5, SLC12A6, SLC12A7, SLC13A3, SLC13A5, SLC14A1, SLC15A2, SLC16A1, SLC16A3, SLC16A7, SLC19A1, SLC19A2, SLC1A1, SLC1A2, SLC1A3, SLC1A5, SLC20A1, SLC20A2, SLC22A11, SLC22A3, SLC23A1, SLC23A2, SLC24A2, SLC26A2, SLC26A5, SLC26A6, SLC26A9, SLC28A3, SLC29A4, SLC2A1, SLC2A3, SLC2A4, SLC2A7, SLC2A9, SLC30A1, SLC31A1, SLC36A1, SLC38A4, SLC39A10, SLC39A14, SLC39A6, SLC3A1, SLC40A1, SLC41A2, SLC44A1
- SLC44A2, SLC46A1, SLC4A1, SLC4A11, SLC4A3, SLC4A8, SLC52A2, SLC5A5, SLC6A1, SLC6A19, SLC6A2, SLC6A3, SLC6A4, SLC6A6, SLC6A9, SLC7A1, SLC7A10, SLC7A11, SLC8A1, SLC9A1, SLC9B2, SLCO2A1, SMIM1, SMO, SMPD2, SORCS2, SPINT2, SPNS2, SPPL2B, SSTR2, SSTR4, SSTR5, STAB2, STEAP4, STIM1, SUCNR1, SUSD2, SYT7, TAAR1, TACR1, TACR2, TACR3, TAPBPL, TBXA2R, TEK, TENM1, TENM2, TFR2, TFRC, TGFA
- TGFBR1, TGFBR2, TGFBR3, TGOLN2, THY1, TIE1, TIGIT, TIMD4, TLR1, TLR4, TLR6, TMEM117, TMEM120A, TMEM30B, TMEM67, TMEM87A, TMPRSS11E, TMPRSS13, TMPRSS2, TNF, TNFRSF10A, TNFRSF10C, TNFRSF11A, TNFRSF14, TNFRSF17, TNFRSF18, TNFRSF1A, TNFRSF1B, TNFRSF21, TNFRSF8, TNFRSF9, TNFSF10, TNFSF11, TNFSF12, TNFSF13B, TNFSF14, TNFSF18, TPBG, TRAC, TRAF3IP3, TRB, TRBC1, TRBC2, TRDC, TREM1, TREM2, TREML1, TREML2, TRGC1, TRGC2
- TRGV5, TRHR, TRPA1, TRPC3, TRPC5, TRPC6, TRPM2, TRPM4, TRPM8, TRPV2, TRPV4, TRPV6, TSHR, TSPAN1, TSPAN14, TSPAN15, TTYH1, TTYH2, TTYH3, TYRO3, TYROBP, UNC5A, UNC5B, UNC5C, UNC79, VANGL1, VANGL2, VCAM1, VIPR1, VIPR2, VLDLR, VNN1, VNN2, VSIR, VTCN1, XCR1, XKR8, YIPF3, ZACN, ZNRF3, ZP3